SSNA1: pathway-derived functional interactions
Reactome functional interaction network. Organism: Homo sapiens.

SSNA1 acts on [catalysis] RAB8A.
SSNA1 is acted on by [activation] SEPTIN2.
SSNA1 is acted on by [catalysis, same complex, shared input] PLK1.
SSNA1 is acted on by [expression control] NR3C1, SRF, TFAP2A.
SSNA1 is functionally linked, without direction, to [same complex, shared input] AHI1, AJUBA, B9D1, B9D2, BORA, C2CD3, CC2D2A, CEP164, CEP83, CEP89, FBF1, HMMR, MARK4, MKS1, MZT1, MZT2A, MZT2B, NEDD1, NME7, NPHP1, NPHP4, NUMA1, RAB11A, RAB3IP, RPGRIP1L, SCLT1, TCTN1, TCTN2, TCTN3, TMEM216, TMEM67, TPX2, TTBK2, TUBG1, TUBG2, TUBGCP2, TUBGCP3, TUBGCP4, TUBGCP5, TUBGCP6.
SSNA1 is functionally linked, without direction, to [same complex] ACTR1A, AKAP9, ALMS1, AURKA, CCP110, CDK1, CDK5RAP2, CEP131, CEP135, CEP152, CEP162, CEP192, CEP250, CEP290, CEP41, CEP43, CEP57, CEP63, CEP70, CEP72, CEP76, CEP78, CEP97, CETN2, CKAP5, CLASP1, CNTRL, CPAP, CSNK1D, CSNK1E, DCTN1, DCTN2, DCTN3, DYNC1H1, DYNC1I2, DYNLL1, HAUS1, HAUS2, HAUS3, HAUS4, HAUS5, HAUS6, HAUS7, HAUS8, HSP90AA1, IQCB1, KIF24, MAPRE1, NDE1, NEK2, NINL, ODF2, OFD1, PAFAH1B1, PCM1, PCNT, PLK4, PPP2R1A, PRKACA, PRKAR2B, SDCCAG8, SFI1, TUBA1A, TUBA4A, TUBB, TUBB4A, TUBB4B, YWHAE, YWHAG.